Carbohydrate degradation in Homo sapiens (Human)

Class: Carbohydrate degradation

Member: Maltase-glucoamylase, gene MGAM, UniProt O43451, EC 3.2.1.20
  Hydrolysis of terminal, non-reducing (1->4)-linked alpha-D-glucose residues with release of alpha-D-glucose. PMID:12547908, PMID:18036614, PMID:18356321, PMID:22058037, PMID:27480812
  D-maltoheptaose + H2O => D-maltohexaose + alpha-D-glucose [RHEA:29643] PMID:22058037
  D-maltohexaose + H2O => D-maltopentaose + alpha-D-glucose [RHEA:29639] PMID:22058037
  D-maltopentaose + H2O => D-maltotetraose + alpha-D-glucose [RHEA:29635] PMID:18036614, PMID:18356321, PMID:22058037
  D-maltotetraose + H2O => D-maltotriose + alpha-D-glucose [RHEA:29631] PMID:18036614, PMID:18356321, PMID:22058037
  D-maltotriose + H2O => D-maltose + alpha-D-glucose [RHEA:27970] PMID:18036614, PMID:18356321, PMID:22058037
  D-maltose + H2O => alpha-D-glucose + D-glucose [RHEA:68796] PMID:18036614, PMID:18356321, PMID:22058037, PMID:27480812
  nigerose + H2O => alpha-D-glucose + D-glucose [RHEA:68800] PMID:27480812
  kojibiose + H2O => alpha-D-glucose + D-glucose [RHEA:68804] PMID:27480812
  isomaltose + H2O => alpha-D-glucose + D-glucose [RHEA:68864] PMID:27480812
  6-O-alpha-D-glucopyranosyl-D-fructose + H2O => alpha-D-glucose + D-fructose [RHEA:68808] PMID:27480812
  Regulation: Down-regulated at high oligomaltose concentration as it occurs during the mealtime (PubMed:18356321). Down-regulated by anti-diabetic drug acarbose (PubMed:18036614, PubMed:22058037).
  Location: Apical cell membrane; Single-pass type II membrane protein
  Function: Alpha-(1,4) exo-glucosidase involved in breakdown of dietary starch oligosaccharides in small intestine. Cleaves the non-reducing alpha-(1,4)-linked glucose residue in linear dextrins with retention of anomeric center stereochemistry (PubMed:12547908, PubMed:18036614, PubMed:18356321, PubMed:22058037, PubMed:27480812). Mainly hydrolyzes short length oligomaltoses having two to seven glucose residues (PubMed:12547908, PubMed:18036614, PubMed:18356321, PubMed:22058037, PubMed:27480812). Can cleave alpha-(1,2), alpha-(1,3) and alpha-(1,6) glycosidic linkages with lower efficiency, whereas beta glycosidic linkages are usually not hydrolyzed (PubMed:27480812).
  Evidence for the pathway: curator inference (PMID:18036614, PMID:22058037, PMID:27480812)
Member: Ribulose-phosphate 3-epimerase, gene RPE, UniProt Q96AT9, EC 5.1.3.1
  D-ribulose 5-phosphate = D-xylulose 5-phosphate [RHEA:13677] PMID:20923965
  Cofactors: Fe(2+), Mn(2+), Zn(2+), Co(2+)
  Evidence for the pathway: experimental (PMID:20923965)
Member: Ribulose-phosphate 3-epimerase-like protein 1, gene RPEL1, UniProt Q2QD12, EC 5.1.3.1
  D-ribulose 5-phosphate = D-xylulose 5-phosphate [RHEA:13677]
  Cofactors: Fe(2+), Mn(2+), Zn(2+), Co(2+)
  Evidence for the pathway: by similarity
Member: Sucrase-isomaltase, intestinal, gene SI, UniProt P14410, EC 3.2.1.48, 3.2.1.10
  D-maltose + H2O = alpha-D-glucose + D-glucose [RHEA:68796] PMID:20356844
  sucrose + H2O = beta-D-fructose + alpha-D-glucose [RHEA:33795] PMID:20356844
  Hydrolysis of (1->6)-alpha-D-glucosidic linkages in some oligosaccharides produced from starch and glycogen by alpha-amylase, and in isomaltose. PMID:20356844
  isomaltose + H2O = alpha-D-glucose + D-glucose [RHEA:68864] PMID:20356844
  Regulation: The glucose produced is able to inhibit SI activity both competitively, at the active site, and uncompetitively, via allosteric interactions.
  Location: Apical cell membrane; Single-pass type II membrane protein
  Evidence for the pathway: curator inference (PMID:20356844)
Member: Solute carrier family 2, facilitated glucose transporter member 1, gene SLC2A1, UniProt P11166
  D-glucose(out) = D-glucose(in) [RHEA:60376] PMID:10227690, PMID:10954735, PMID:25982116, PMID:27078104, PMID:32860739
  Regulation: The uptake of glucose is inhibited by cytochalasin B and Phe-amide core-scaffold inhibitors GLUT-i1 and GLUT-i2 (PubMed:27078104). These inhibitors bind in the central cavity of the inward-open state and overlap the glucose-binding site (PubMed:27078104). Glucose uptake is increased in response to phorbol ester 12-O-tetradecanoylphorbol-13-acetate (TPA) treatment: TPA-induced glucose uptake requires phosphorylation at Ser-226 (PubMed:25982116). Interacts with SMIM43; the interaction may promote SLC2A1-mediated glucose transport to meet the energy needs of mesendoderm differentiation (PubMed:35810171).
  Location: Cell membrane; Multi-pass membrane protein. Melanosome. Photoreceptor inner segment
